Regulon: SdaR regulon
Species: Shewanella sp ANA-3
Database: RegPrecise 3
Biological process: Glycerate utilization
Effector: Glycerate
Regulator family: SdaR
Regulator locus tag: Shewana3_2682
Regulog: SdaR - Shewanellaceae
Regulator type: Transcription factor
Regulation mode: repressor
Size: 2 genes in 1 operons
Method: comparative genomics reconstruction; positions are relative to the first gene's start codon

Regulated operons:
Operon grtP-garK
  Site: TTTTGTGCGCACGCACAAAA at -199 (score 6.8)
  grtP (Shewana3_2684): D-glycerate transporter, GntP family
  garK (Shewana3_2685): Glycerate kinase (EC 2.7.1.31)
